Relations of Homo sapiens MTF1 in PhosphoSitePlus, through Pathway Commons

MTF1 has its phosphorylation controlled by LATS1 [PMID 24719451, 27251275, 35027733]; LATS2 [PMID 24719451, 27251275, 35027733].
MTF1 has its state changed by LATS1 [PMID 24719451, 27251275, 35027733].